A lipid-related gene of Macaca mulatta (LIPID MAPS Proteome Database).

Similarity: Belongs to the FGGY kinase family.
KEGG pathways: Glycerolipid metabolism; Metabolic pathways; PPAR signaling pathway
GO function: glycerol kinase activity (IEA)
GO process: carbohydrate metabolic process (IEA); glycerol-3-phosphate metabolic process (IEA)
Domains: Carbohydrate kinase, FGGY, C-terminal; Carbohydrate kinase, FGGY, N-terminal; Carbohydrate kinase, FGGY, conserved site; Glycerol kinase

The entry described above is GK2, glycerol kinase 2 (Macaca mulatta).